Regulon: NtcA regulon
Organism: Synechococcus elongatus PCC 7942
Source: RegPrecise 3
Regulator type: Transcription factor
Regulation mode: activator
Size: 19 genes in 10 operons
Method: comparative genomics reconstruction; positions are relative to the first gene's start codon
Biological process: Nitrogen assimilation
Effector: 2-oxoglutarate
Regulator family: CRP
Regulator locus tag: Synpcc7942_0127
Regulog: NtcA - Cyanobacteria

Regulated operons:
Operon amt1
  Site: TGTTACATCGATTACA at -151 (score 4.1)
  amt1 (Synpcc7942_0442): ammonium transporter
Operon cce_3797
  Site: TGTATCCGTTGCTACC at -27 (score 4.3)
  cce_3797 (Synpcc7942_1845): conserved hypothetical protein
Operon cynA-cynB-cynD-cynS
  Site: TGTAACGACGGCTACA at -67 (score 4.4)
  cynA (Synpcc7942_2107): cyanate ABC transporter, substrate binding protein
  cynB (Synpcc7942_2106): cyanate ABC transporter, permease protein
  cynD (Synpcc7942_2105): cyanate ABC transporter, ATP-binding protein
  cynS (Synpcc7942_2104): cyanate hydratase
Operon glnA
  Site: TGTATCAgcTGTTACA at -194 (score 4.8)
  glnA (Synpcc7942_2156): glutamine synthetase, type I
Operon glnB
  Site: TGTAGCAGTAACTACA at -103 (score 4.8)
  glnB (Synpcc7942_0321): nitrogen regulatory protein P-II
Operon nirA-nrtA-nrtB-nrtC-nrtD-narB
  Sites: TGTAGCAATTGCTACT at -220 (score 4.9); AGTATCAATGATTACT at -149 (score 4.3); TGTAGTTTCTGTTACC at -80 (score 4.4)
  nirA (Synpcc7942_1240): Nitrite reductase, ferredoxin dependent
  nrtA (Synpcc7942_1239): Nitrate/nitrite ABC transporter, substrate-binding protein
  nrtB (Synpcc7942_1238): Nitrate/nitrite ABC transporter, permease protein
  nrtC (Synpcc7942_1237): Nitrate/nitrite ABC transporter, ATP-binding protein 1
  nrtD (Synpcc7942_1236): Nitrate/nitrite ABC transporter, ATP-binding protein 2
  narB (Synpcc7942_1235): Nitrate reductase
Operon ntcA
  Site: AGTAGCAGTTGCTACA at -157 (score 4.7)
  ntcA (Synpcc7942_0127): Global nitrogen transcription regulator, Crp family
Operon nirB-ntcB
  Sites: AGTAATCATTGATACT at -153 (score 4.3); AGTAGCAATTGCTACA at -82 (score 4.9)
  nirB (Synpcc7942_1241): Nitrite reductase related protein
  ntcB (Synpcc7942_1242): Nitrogen assimilation transcriptional activator, LysR family
Operon SYNPCC7002_A2101
  Site: TGTATCCGTTGCTACC at -27 (score 4.3)
  SYNPCC7002_A2101 (Synpcc7942_1845): Conserved hypothetical protein
Operon apcF
  Site: TGTAACAGCTGATACA at -214 (score 4.8)
  apcF (Synpcc7942_2158): phycobilisome core component
